Organism: Homo sapiens

Complexes listed under this subunit:
1. [this subunit] x2 [PDB; PDB:5j1i, PDB:5j1g, PDB:5j1h, PDB:5j1f, PDB:4q59, PDB:4gdo, PDB:3pe0, PDB:3pdy]

Subunit: PLEC